Pathway figure: The four principal manifestations of immunological autophagy
Paper: Autophagy – an emerging immunological paradigm. Vojo Deretic. J Immunol. ;189(1):15-20. PMC3382968, F1
Text mining of the figure suggests these Homo sapiens genes: TRAF6, CD4, NLRP3, AIM2
Text mining of the figure suggests these Mus musculus genes: Traf6, ap, Cd4, Das, Nlrp3, lla, Aim2

Caption: The four principal manifestations of immunological autophagy. 1. Direct pathogen elimination assisted by SLRs and DAMP receptors. (A) Invading microbes either escaping the endosomes or phagosome (thin outline) or remaining in phagosomes that can be partially permeabilized (dotted outline) are captured by galectins and sequestosome 1/p62-like receptors (SLR) that recognize tags such as ubiquitin (small red circles) or diacylglicerol and β-galactoside (not shown) on damaged host membranes. The captured microbes or co-captured with the earmarked membranes are delivered into autophagic organelles (thick outline) starting with phagophores (crescents) progressing through autophagosomes (full white circles) and ending in degradative autolysosomes (full pink circles). SLRs posses LC3 interacting region (LIR), phosphorylation sites (black dot, arbitrarily positioned), and tag recognition domain (UBA, depicted for p62). Galectins (hatched square), considered to be DAMP receptors, have carbohydrate recognition domains (not shown) that recognize sugars on glycans exposed on the endofacial lumenal membrane leaflet of permeabilized organelles. (B) Alternatively, autophagy can sequester cytosolic proteins such as ubiquitin and ribosomal proteins (pear shaped tan-colored objects, ribosomes) and digest them into antimicrobial peptides (AMPs) that can be delivered to pathogens confined in phagosomes. (C) SLRs can engage in pro-inflammatory signaling e.g. via TRAF6 (shown) or atypical PKC (not shown) or promote cell death by activating caspase-8 through aggregation (not shown). AP, autophagy. 2. PRR regulation and effector functions. A. Autophagy can be activated downstream of TLR signaling upon recognition of PAMPs (x-like objects). B. As a topological inverter device, autophagy can deliver cytosolic PAMPs to the lumen of endomembranous organelles where they can interact with the receptor portions of TLRs. Known functional interactions with NLRs and RLRs are summarized by positive (arrows) and negative (lines symbolizing inhibition) effects. 3. Inflammasome regulation and secretion of alarmins. Autophagy plays a dual role in controlling inflammasome output: it suppresses basal levels of inflammasome activation but also assists IL-1βand IL-18 release from the cells via an autophagy-dependent unconventional secretory pathway (A; autosecretion). Inflammasomes, heteromeric protein assemblages (consisting of ASC, caspase 1, and NLRP3 or AIM2) act as platforms for activation in response to K+ efflux or presence and action of DAMPs (silica, crystal like object; ROS, reactive oxygen species; mtDNA, mitochondrial DNA). ROS and mtDNA can be released as endogenous DAMPs by damaged mitochondria if they are not continuously removed by autophagy. This results in caspase-1 activation and proteolytic processing of pro-forms of proinflammatory cytokines (IL-1β). Whereas autophagy lowers the sources of endogenous DAMPs by disposing of depolarized (ΔΨm) or leaky mitochondria (sources of ROS and mtDNA), autophagy also enables secretion of the cytosolic IL-1β(and other alarmins such as HMGB1) during the very early stages of physiological inflammasome activation in response to exogenous DAMP sources (microbial or sterile). Autosecretion (autophagy-based unconventional secretion; see Fig. 2 and text for explanations) enables extracellular release of the cytosolic proteins such as IL-1β and HMGB1 per the illustrated process controlled by Atg factors and GRASP (see Fig. 2). Autosecretion occurs early in the process of stimulation and is swamped pre- or shortly post-stimulation by the anti-inflammatory effects of autophagy. The latter keep the tonic levels of inflammasome activation low and bring them back to the resting levels following stimulation. 4. Cytosolic antigen processing for antigen presentation. Autophagy assists as a topological inversion device in delivery of cytosolic (and nuclear) proteins to MHC II processing and presentation compartments. Explanations in the text include relationships to selection of naïve T cell repertoires and citrullination of antigens.
